# Pou3f3 (POU domain, class 3, transcription factor 3)

Organism: Mus musculus
Source: TRRUST v2
Content: regulatory links found by sentence-based text mining and checked by hand

Repressed targets (1):
- Otx2 (orthodenticle homeobox 2): PMID 22566684
